# Calcium signaling (cancer)
KEGG network variation map nt06220, Homo sapiens
Category: Disease view; Cancer signaling

## Members
- EGF-EGFR-PLCG-CAMK signaling pathway (N00026): EGF -> EGFR -> PLCG -> IP3 -> Ca2+ -> CALM == CAMK
- Amplified EGFR to PLCG-CAMK signaling pathway (N00027): EGFR* -> PLCG -> IP3 -> Ca2+ -> CALM == CAMK
- PDGF-PDGFR-PLCG-CAMK signaling pathway (N00028): PDGF -> PDGFR -> PLCG -> IP3 -> Ca2+ -> CALM == CAMK
- Amplified PDGFR to PLCG-CAMK signaling pathway (N00029): PDGFR* -> PLCG -> IP3 -> Ca2+ -> CALM == CAMK
- EGF-EGFR-PLCG-calcineurin signaling pathway (N00147): EGF -> EGFR -> PLCG -> IP3 -> Ca2+ -> CALM == CN -> NFAT
- KSHV K1 to PLCG-calcineurin signaling pathway (N00180): K1 -> PLCG2
- KSHV K15 to PLCG-calcineurin signaling pathway (N00172): K15 -> PLCG1
- BCR-PLCG-Calcineurin signaling pathway (N00487): IGH -> (LYN,SYK) -> (BTK,BLNK) -> PLCG2 -> IP3 -> Ca2+ -> CALM == CN -> NFAT
- HTLV-1 p12 to calcineurin signaling pathway (N00490): P12 == (CALR,CANX) -> Ca2+
- TGFA-EGFR-PLCG-PKC signaling pathway (N00227): TGFA -> EGFR -> PLCG -> IP3 -> (Ca2+,DAG) -> PKC -> ELK1
- TGFA-overexpression to PLCG-PKC signaling pathway (N00228): TGFA* -> EGFR -> PLCG -> IP3 -> (Ca2+,DAG) -> PKC -> ELK1
- EGF-EGFR-PLCG-ERK signaling pathway (N00023): EGF -> EGFR -> PLCG -> IP3 -> (Ca2+,DAG) -> PKC -> RAF -> MEK -> ERK -> CCND1
- Mutation-activated EGFR to PLCG-ERK signaling pathway (N00024): EGFR* -> PLCG -> IP3 -> (Ca2+,DAG) -> PKC -> RAF -> MEK -> ERK -> CCND1
- EML4-ALK fusion kinase to PLCG-ERK signaling pathway (N00025): EML4-ALK -> PLCG -> IP3 -> (Ca2+,DAG) -> PKC -> RAF -> MEK -> ERK -> CCND1
